Organism: Streptococcus thermophilus CNRZ1066
Source: RegPrecise 3
Regulator type: Transcription factor
Regulation mode: repressor, activator
Size: 11 genes in 5 operons
Method: comparative genomics reconstruction; positions are relative to the first gene's start codon

Regulated operons:
Operon argF
  Site: AATGAATTTTAATACAAA at -23 (score 4.3)
  argF (str0603): Ornithine carbamoyltransferase (EC 2.1.3.3)
Operon argC-argJ-argB-argD
  Sites: AATGAATAAAAACACAAT at -55 (score 5.1); TTTGAATAATCATAAAAA at 56 (score 4.7)
  argC (str0464): N-acetyl-gamma-glutamyl-phosphate reductase (EC 1.2.1.38)
  argJ (str0465): Glutamate N-acetyltransferase (EC 2.3.1.35) / N-acetylglutamate synthase (EC 2.3.1.1)
  argB (str0466): Acetylglutamate kinase (EC 2.7.2.8)
  argD (str0467): Acetylornithine aminotransferase (EC 2.6.1.11)
Operon argG-argH
  Sites: AAAATATAAAAATAAAAA at -136 (score 4.8); TATGAATAAATATTCAAT at -84 (score 5.6)
  argG (str1813): Argininosuccinate synthase (EC 6.3.4.5)
  argH (str1812): Argininosuccinate lyase (EC 4.3.2.1)
Operon artQ-artM
  Sites: TTATAAGAAAAATACTTT at -70 (score 4); ACTTTATTATTATACAGT at -57 (score 4.1)
  artQ (str0605): Arginine ABC transporter, permease protein
  artM (str0606): Arginine ABC transporter, ATP-binding protein
Operon artP-artP
  Sites: AATTAATAAAAATAAAAA at -104 (score 4.8); AATGTATAATAATACATT at -54 (score 5.5); AGTTAATAAATATAGAAA at -23 (score 4.8)
  artP (str1495): Arginine ABC transporter, substrate-binding protein
  artP (str1494): Arginine ABC transporter, substrate-binding protein

Regulon: ArgR regulon
Biological process: Arginine biosynthesis; Arginine degradation
Effector: Arginine
Regulator family: ArgR
Regulator locus tag: str0048, str1214
Regulog: ArgR - Streptococcaceae
